Compound: Bromochloroacetonitrile
KEGG compound C19353

[Properties]
* Formula: C2HBrClN
* Exact mass: 152.8981
* Mol weight: 154.393

[Cross-references]
* CAS: 83463-62-1
* PubChem: 124490025
* ChEBI: 82412
